MNXR199103: adenine:NAD+ oxidoreductase

Reaction: NADH + H(+) + 8-oxoadenine = adenine + NAD(+) + H2O
Mass and charge balanced.
EC numbers: 1.17.1.4 (xanthine dehydrogenase)

The same reaction in each source database:
- KEGG R12987 (adenine:NAD+ oxidoreductase): Adenine + NAD+ + H2O <=> 8-Hydroxyadenine + NADH + H+
